# CD59 antigen
KEGG ortholog K04008
Symbol: CD59

Pathways
  Complement and coagulation cascades (map04610)
  Hematopoietic cell lineage (map04640)

Diseases
  Complement regulatory protein defects (H00106)

Functional classification
  KEGG Orthology (KO) > Brite Hierarchies > Protein families: signaling and cellular processes > Exosome
  KEGG Orthology (KO) > Brite Hierarchies > Protein families: signaling and cellular processes > CD molecules
  KEGG Orthology (KO) > Brite Hierarchies > Protein families: signaling and cellular processes > Glycosylphosphatidylinositol (GPI)-anchored proteins
  Exosome > Exosomal proteins > Exosomal proteins of haemopoietic cells  (B-cell, T-cell, DC-cell, reticulocyte, and mast cell)
  Exosome > Exosomal proteins > Exosomal proteins of other body fluids (saliva and urine)
  Exosome > Exosomal proteins > Exosomal proteins of colorectal cancer cells
  CD molecules > Proteins
  Glycosylphosphatidylinositol (GPI)-anchored proteins > Antigens

Genes in model organisms
  Homo sapiens (human): CD59
  Mus musculus (house mouse): Cd59a, Cd59b
  Drosophila melanogaster (fruit fly): CG8861
  Rattus norvegicus (rat): Cd59b
  Danio rerio (zebrafish): cd59b, cd59a

References
  Okada H et al. 20 KDa homologous restriction factor of complement resembles T cell activating protein. Biochem Biophys Res Commun 162:1553-9 (1989) PMID:2475111
  Maher SE et al. Structure/function characterization of porcine CD59: expression, chromosomal mapping, complement-inhibition, and costimulatory activity. Transplantation 66:1094-100 (1998) PMID:9808497
